EC 6.1.1, Ligases forming aminoacyl-tRNA and related compounds (SABIO-RK enzyme)
Class: Ligases > Forming carbon-oxygen bonds > Ligases forming aminoacyl-tRNA and related compounds

Reactions measured:
- ATP + L-Glutamate + tRNA(Asp) <-> Diphosphate + AMP + L-Glutamyl-tRNA(Asp)
- ATP + L-Glutamine + tRNA(Asp) <-> Diphosphate + AMP + L-Glutaminyl-tRNA(Asp)
- ATP + D-Glutamate + tRNA(Asp) <-> Diphosphate + AMP + D-Glutamyl-tRNA(Asp)
- ATP + L-Glutamate + tRNA(Glu) <-> Diphosphate + AMP + L-Glutamyl-tRNA(Glu)